Reaction: a 1-O-alkyl-2-acetyl-sn-glycero-3-phosphocholine (MNXM1105111) + a 1-organyl-2-lyso-sn-glycero-3-phospholipid (MNXM739314) = a 1-O-alkyl-sn-glycero-3-phosphocholine (MNXM727572) + a 1-organyl-2-acetyl-sn-glycero-3-phospholipid (MNXM741623)
Not balanced or not checked.
Compounds:
- a 1-O-alkyl-2-acetyl-sn-glycero-3-phosphocholine (MNXM1105111; chebi:36707), C10H21NO7P*, charge 0, SMILES [*]OC[C@H](COP(=O)([O-])OCC[N+](C)(C)C)OC(C)=O
- a 1-organyl-2-lyso-sn-glycero-3-phospholipid (MNXM739314; chebi:76590), C3H6O6P*2, charge -1, SMILES [*]OC[C@@H](O)COP(=O)([O-])O[*]
- a 1-O-alkyl-sn-glycero-3-phosphocholine (MNXM727572; chebi:30909), C8H19NO6P*, charge 0, SMILES [*]OC[C@@H](O)COP(=O)([O-])OCC[N+](C)(C)C
- a 1-organyl-2-acetyl-sn-glycero-3-phospholipid (MNXM741623; chebi:685), C5H8O7P*2, charge -1, SMILES [*]OC[C@H](COP(=O)([O-])O[*])OC(C)=O

The same reaction in each source database:
- Rhea: a 1-organyl-2-lyso-sn-glycero-3-phospholipid + a 1-O-alkyl-2-acetyl-sn-glycero-3-phosphocholine = a 1-organyl-2-acetyl-sn-glycero-3-phospholipid + a 1-O-alkyl-sn-glycero-3-phosphocholine

Names: platelet-activating factor acetyltransferase
EC numbers: 2.3.1.149 (platelet-activating factor acetyltransferase)
Source identifiers: Rhea 11048
MetaNetX MNXR165441
